Regulon: YOX1 regulon
Organism: Saccharomyces cerevisiae S288c
Source: YEASTRACT+ (part 1 of 2)
Targets: 1811 genes: 487 with DNA binding evidence, 1455 with expression evidence, 131 with both
Sign: positive means that the factor raises the gene's expression
Systematic name: YML027W
Product: Yox1p

ChIP (direct evidence; Pramila 2002, PMID 12464633). Strain W303. Condition: Cells in late G1 or M phase synchronised with 5 microg/mL ALFA-factor and expressing Yox1-myc grown in YPD medium. Genes bound (2):
MCM7, MCM3

EMSA (direct evidence; Pramila 2002, PMID 12464633). Strain W303. Condition: In vitro; proteins extracted from cells grown in YPD medium. Genes bound (1):
MCM3

DNA footprinting (direct evidence; Pramila 2002, PMID 12464633). Strain W303. Condition: Cells expressing MCM3-lacZ grown in YPD medium synchronised with 5 microg/mL ALFA-factor and monitored for 140 min. Genes negatively regulated (1):
MCM3

DNA footprinting (direct evidence; Pramila 2002, PMID 12464633). Strain W303. Condition: Cells expressing SWI4-lacZ grown in YPD medium synchronised with 5 microg/mL ALFA-factor and monitored for 140 min. Genes negatively regulated (1):
SWI4

ChIP (direct evidence; Pramila 2002, PMID 12464633). Strain W303. Condition: YPD. Genes bound (1):
MCM1

ChIP (direct evidence; Darieva 2010, PMID 20385087). Strain S288c. Condition: Response to alpha-factor. Genes bound (4):
MCM3, CDC20, CLN2, CLB2

EMSA (direct evidence; Darieva 2010, PMID 20385087). Strain S288c. Condition: in vitro. Genes bound (1):
SPO12

ChIP (direct evidence; Bastajian 2013, PMID 23675312). Strain S288c. Condition: Cells with YOX1-TAP carrying or not pGAL-BCK2-FLAG plasmid, were grown in plasmid selective medium containing galactose to mid-log phase. Cultures were harvested and anti-TAP ChIPs were performed using IgG sepharose resin and analyzed for CLN3 promoter DNA using qPCR. Genes bound (1):
CLN3

ChIP (direct evidence; Landry 2014, PMID 24714560). Strain S288c. Condition: Asynchronous growth. Genes bound (4):
HST4, MCM3, DBF2, KIN3

ChIP (direct evidence; PMID 39285615). Strain W303-1a. Condition: SC medium (cell cycle). Genes bound (2):
CDC6, SRL3

Chip-on-chip (direct evidence; Horak 2002, PMID 12464632). Strain S288c. Condition: YPD medium; mid-log phase. Genes bound (277):
YAL064W, HPC2, TSC10, HAB1, SNF5, FYV5, AGP1, PMP1, YCR025C, RPS14A, SNT1, PWP2, CPR4, SOL2, DTD1, CWC2, DLD2, DHH1, PCL2, HNT1, UBP1, EXP1, UBX3, UBC9, SLC1,
KNH1, SNQ2, PSF1, DOS2, YDR112W, YDR131C, RSM24, PLP1, YDR193W, EBS1, MSS4, YDR250C, IRC3, RQC1, YDR341C, TRP4, STE14, RPL27B, RPL37B, PLM2, YDR514C, FPR2, STL1, YDR544C, SIT1,
VAB2, NUG1, PAC2, KRE29, TRP2, PUP3, PRS2, AST2, YCK3, MYG1, BUR6, DNF1, BCK2, RAD3, BRR2, PDA1, RGD2, HSP12, HXT10, MSH4, UBP6, IGD1, ULI1, PHO4, MNT2,
SEC15, SHE10, VRG4, SIP2, HOS2, COX4, SUT1, RCK1, SEH1, SEC9, YGR016W, YGR026W, TAM41, FMP48, YGR069W, MRPL25, PEX8, VMA21, CLB6, PPT1, PEX4, CAF130, ERG1, ZPR1, MIC26,
CPD1, FOL2, YHL037C, RIM4, YHL012W, RPL14B, DYS1, QNS1, CDC12, MTC6, DNA2, RGD3, SSP1, PFS1, CTF8, SET5, IMA3, NDC80, AXL2, REV7, TMA108, NUP159, PFK26, FYV10, YIL092W,
KTR7, RNR3, ARC15, AIM21, DSN1, DAL2, YIR042C, SNA3, PHO86, SET4, APS3, MRX12, TMH11, YKL123W, AAT1, YKL091C, TEF4, ASK1, MMO1, PHD1, UIP5, HFL1, MET1, OMA1, TVP38,
TGL4, RPL40B, FRA1, SDO1, EMA19, BUD20, CCW12, SKG3, CCC1, RSO55, PEX30, NMD4, CSR1, IKI3, RPL31B, ECM30, CMP2, CDC5, FMS1, YMR090W, RRB1, TIF34, RIM13, GYL1, INP1,
ERG12, FMP42, RPS10B, MRPL33, HSH155, YMR324C, YRF1-6, YNL338W, POP3, HCH1, TOF1, MGS1, MER1, IGO1, PGA2, AVT4, YNL095C, MSK1, RPL16B, HHT2, SWM2, MSO1, DSE4, PAU6, CDC33,
MSB4, TRM10, PFA4, HIR2, IRC23, TOM6, RPL3, SGO1, YOR111W, UBP2, BAG7, KIN4, YOR238W, SEC63, OSW1, HNT3, SNU66, ALA1, SNX3, FDH1, FEX1, YOR392W, HSP32, KAR9, CLN2,
ALG5, TRE1, TGS1, RRD2, YPL150W, POC4, UME1, DBP1, SEC62, LCL1, VPS16, ISM1, RMI1, NCR1, YPR002C-A, YPR003C, GLN1, YPR059C, TKL1, SYT1, GLD1, SUE1, NCA2, RHO1, YPR170C,
HDA3, ATP6, ECM1, SPC72, RBG1, MTW1, SNC1, PSK1, YAR061W, RPL32, YBL081W, SSA3, SHP1, PTH2, PIN4, APL3, YBL036C, HEK2, HIR1, UTP20, RER2, RPS11B, ECM8, ALY2, ARP4,
YAR009C, CSH1

Chip-on-chip (direct evidence; Horak 2002, PMID 12464632). Strain S288c. Genes bound (163):
FLO9, APE3, BSD2, SPB1, BPH1, ELO2, OCA4, YDL218W, YDL211C, UGA4, NHP2, STE7, YDL124W, YFH1, RPL4B, RAD61, NGG1, PAM1, SWR1, TRS31, SLF1, YRF1-1, YEL073C, RMD6, RML2,
PAU2, YEA4, YER010C, TIR1, RAD51, UBC6, RPS8B, RAD24, DMC1, FAU1, DDI3, FMP32, AUA1, GCN20, MIC19, DCV1, CSS2, ECO1, ADH4, TAN1, SPT16, RAD54, ARI1, LSG1, NMA2,
YGR017W, MSP1, NQM1, ROM1, CLD1, ASN2, PRE9, YGR176W, RNR4, TIM13, SLI1, SOL4, COS6, YRF1-3, YHL049C, COS8, MUP3, OSH7, GGA2, SPO12, SVP26, GND1, LNP1, BAT1, OM45,
MOB1, DJP1, PAU1, VTH2, YJL150W, PAM16, STE18, CUE2, VMA5, OSI1, SFK1, SPC42, YKR070W, YKR073C, AIM29, PXL1, SRP40, PTR2, MLP1, YLL067C, YLL066C, TPO1, RPL10, YLR111W, MDL1,
GRX8, CTF3, GAG1, YML133C, COS3, GIS4, TRM12, MIX17, LDO45, YMR155W, MRPL24, PEP5, ABZ2, PAU19, YNL337W, PPN2, SSB2, MIC27, APP1, HHF2, YPQ1, TIR2, AUS1, CKB2, CEX1,
ABP140, KRE5, HAP5, ATF1, FRE3, YOR389W, ERR1, YRF1-7, PLC1, BBP1, NEW1, SPT14, RPL33A, MRP51, NOG1, GCR1, YPL039W, AEP3, VMA13, BSP1, AOS1, GDH3, CNE1, FUN12, TPD3,
DFP1, UIP3, YAR062W, PTC3, SEC17, SHE1, COQ1, PRP6, MRX18, TAX4, YIL171W, YLR035C-A, YFL002W-B

Chip-on-chip (direct evidence; Harbison 2004, PMID 15343339). Strain S288c. Condition: YPD medium; mid-log phase. Genes bound (43):
YCR018C-A, MAK32, HMRA2, ENA1, RSM10, YDR042C, SED1, TVP23, MKC7, TAF12, RVB1, HST4, YDR278C, VPS3, MCM3, YER135C, ERG26, ENV11, UPF3, DBF2, CRM1, MTC6, SPO12, RGD3, RCY1,
PRP21, CAL4, YKR040C, UTH1, IZH3, FRE8, RPS0B, PIG1, MCM5, MRPL24, RPL36A, ROY1, MFA2, RLP7, DOM34, PAP2, ASE1, KIN3

Microarray analysis - wt vs TF mutant (indirect evidence; Pramila 2002, PMID 12464633). Strain W303. Condition: Cells grown in YPD medium synchronised with 5 microg/mL ALFA-factor and monitored at 10 min intervals for 2 h. Genes negatively regulated (28):
BEM1, MCM7, TAF2, HST4, RGA2, UTR2, MCM3, SWI4, MCM6, CDC20, DBF2, BNS1, YHL026C, SPO12, MOB1, CDC6, HSP150, UTH1, MCM5, MSA1, IQG1, MCM4, CLN3, FUN26, KIN3,
MCM2, PRY1, GYP6

Microarray analysis - wt vs TF overexpression (indirect evidence; Pramila 2002, PMID 12464633). Strain W303. Condition: Cells grow in YPD medium before overexpressing Yox1p for 4 h. Genes negatively regulated (28):
BEM1, MCM7, TAF2, HST4, RGA2, UTR2, MCM3, SWI4, MCM6, CDC20, DBF2, BNS1, YHL026C, SPO12, MOB1, CDC6, HSP150, UTH1, MCM5, MSA1, IQG1, MCM4, CLN3, FUN26, KIN3,
MCM2, PRY1, GYP6

Northern blot - wt vs TF overexpression (indirect evidence; Liang 2012, PMID 22056777). Strain S288c. Condition: Cells arrested  in early mitosis in YEP+Raff+nocodazole medium. Genes negatively regulated (1):
CDC20

RNA-seq - wt vs TF overexpression (indirect evidence; Loll-Krippleber 2017, PMID 28916784). Strain BY4741. Condition: replication stress. Genes positively regulated (14):
FMP45, CTA1, YEL074W, SPG1, PCK1, YNL195C, MLS1, GRE1, YAT1, YCL019W, YGR204C-A, YIL082W-A, DPA10, YDR261W-B

RNA-seq - wt vs TF overexpression (indirect evidence; Loll-Krippleber 2017, PMID 28916784). Strain BY4741. Condition: replication stress. Genes negatively regulated (1):
YHK8

RT-PCR - wt vs TF mutant (indirect evidence; PMID 39285615). Strain W303-1a. Condition: SC medium (cell cycle). Genes positively regulated (1):
SRL3

Microarray analysis - wt vs TF overexpression (indirect evidence; Chua 2006, PMID 16880382). Condition: Cells grown in selective medium supplemented with 2% raffinose before induction with 2% galactose for 3 h. Genes positively regulated (229):
PAU8, VID24, SSE2, MAL32, KAR4, FUS1, ADY2, SSK22, FIG2, YCR102C, PAU3, SOR2, HXT15, THI13, YDL241W, RDI1, TMA17, NDE2, PUS9, NRG1, HEM13, YDR124W, CPR1, HSP42, MET32,
CTA1, SUR2, DIT1, PDR15, RPL37B, EUG1, HSP31, YDR541C, PAU10, CYC7, MIG3, EDC2, GPP2, SHC1, SSA4, MAG1, PAU5, HSP12, HXT10, YPI1, GSY1, HXK1, ZRT1, MIG2, SUT1,
RCK1, ARI1, TOS8, PRM8, GSC2, YGR035C, FMP48, GID10, CTT1, DBF2, ASK10, YGR111W, DAM1, RTS3, RNR4, TRX2, MGA1, IMA1, MAL12, WSC4, YHL012W, FSH1, PCL5, RTC3, HXT1,
HXT5, PAL2, PEX18, OYE2, CRG1, YHR210C, PAU14, SUC2, POT1, GUT2, RRD1, OM45, QDR1, PRM5, SGA1, RNR3, FIS1, RGI2, YIL055C, PRM2, PDR11, TIR3, DOT5, FLO11, LYS1,
PAU15, PAU1, YJL218W, HXT8, YJL213W, OPT1, PFD1, YJL163C, ROQ1, SET4, RNR2, MNN14, PAU16, HYM1, FAT3, CWP1, PHD1, AIM26, VPS51, KTR2, ECM4, SRL3, PCK1, UBP11, YCT1,
SSA2, LOT6, YLR012C, YLR030W, NFG1, PDC1, OSW2, EMP46, ICT1, YLR108C, GID11, RFX1, TFS1, NCW2, BOP2, CSR1, SST2, PAU4, MSC1, YML083C, PRM6, CAT2, YML003W, HXT2, PEX9,
FMS1, YMR090W, SNO1, SRT1, PGM2, GAT2, MSS11, PAH1, ALD3, HSC82, YMR196W, CIK1, ORA1, DSK2, YKU70, DIA1, SNO4, PAU19, PRM1, GOR1, LAP3, YNL234W, YNL208W, YNL115C, AQR1,
BOP3, YNL019C, SPO1, YNR014W, AGA1, BIO3, FRE4, YNR064C, YNR071C, HXT17, MAN2, GRE2, PHM7, ATG19, TIR4, CIN5, HMS1, TMC1, AFI1, DCS2, IES4, RCN2, PDR10, YOR338W, PUT4,
FDH1, YOR389W, HSP33, PAU22, HSP32, YPL278C, YPL277C, PRM3, GUP2, NIP100, OYE3, PRM4, SSE1, YPL088W, CMR3, YPR015C, YPR027C, ROX1, KAR3, SSA1, FUS3, FIG1, NRG2, HSP26, SIP4,
TDH1, SNX4, YLR035C-A, GIP2

Microarray analysis - wt vs TF overexpression (indirect evidence; Chua 2006, PMID 16880382). Condition: Cells grown in selective medium supplemented with 2% raffinose before induction with 2% galactose for 3 h. Genes negatively regulated (159):
YBR090C, PHO3, PHO5, MRPS9, MBA1, MCM7, ARO4, CHA1, CIT2, PMP1, HCM1, UGA3, YDL144C, CDC53, QRI7, MCD1, MRH1, RSM10, PST1, LCB2, SNF11, MRPL1, RSM24, HTB1, CHL4,
HEL2, RSC3, HPT1, YHP1, MFA1, GIN4, SIT1, UTR2, MCM3, RIP1, PMP2, MIT1, YAT2, RSM18, PET117, RNR1, DSE1, EMP65, BUR6, RPL22B, RPL29, RPS2, CDC20, PMA1, MSB2,
CLB6, SKN1, HGH1, MVB12, BNS1, ARN1, GPA1, GIC1, MSR1, AIM20, PAN6, SIM1, MAM33, ELO1, ASG7, HSP150, FAR1, TRK1, SPC1, JEN1, STE6, ASH1, SPE1, PIR1, ELF1,
HAP4, RRP14, MSA2, MMP1, IZH3, MLO50, PET309, MEF1, RAX2, CCW12, TUB4, COA4, GSY2, PIG1, YLR297W, NMD4, BDF1, NDI1, AIM33, SUR7, CDC5, PLB2, HOF1, RPL15B, CEP3,
CLN1, YMR253C, EGT2, VNX1, TOS6, PCL1, ATX1, YGP1, PGA1, MFA2, SAL1, SUN4, YNL046W, HHT2, HHF2, PYP1, NRM1, ARE2, RSM19, DSE4, HPF1, SMF1, NDJ1, IZH4, MSE1,
PLB3, CSI2, TIR2, IAH1, YOR268C, SPS4, SFG1, CLN2, CIN2, NEW1, PPT2, SUR1, PMA2, MRPS16, AIM45, ISR1, NCE102, YAR062W, COR1, ACH1, HTA2, NTH2, HHF1, HHT1, SCO1,
YRO2, TIP1, TAT1, YBR071W, SLM4, PRY1, PRY3, IRC8, GYP6

Microarray analysis - WT vs TF Deletion (indirect evidence; Reimand 2010, PMID 20385592). Strain BY4741; S288C; R1158. Condition: Standard YPD conditions Dataset ewxtracted from The Longhorn Array Database (LAD). Transcription factor gene deletion. Genes negatively regulated (99):
PHO5, MCM7, ATG22, CIT2, HSP30, GYP7, STP4, BSC1, PST1, SPI1, YER189W, YFL064C, TPO2, YGR139W, ECL1, YGR151C, YGR164W, RTA1, RIE1, YHL049C, MUP3, PHO12, POR2, NRE1, YJL225C,
ELO1, ROQ1, ISY1, SFK1, KTR2, YLL067C, YLL066C, FRE8, YPS3, NCW2, MCM5, RSO55, YLR297W, YLR374C, STP3, SKI2, PUN1, YLR415C, YLR416C, YLR428C, YLR462W, YLR463C, YLR464W, YLR465C, YRF1-5,
YML133C, ZDS2, GIS4, SPO20, MSS1, RCH1, YMR103C, YPK2, GAT2, NDE1, YMR181C, CHS1, FAR11, AQR1, BOP3, IDH1, YNL033W, EFM6, YNL019C, ARE2, SOL1, YNR066C, ENB1, RRI2, ATG34,
COQ10, YOR019W, TOA1, MCP1, GPN2, MPD1, FRE3, FRE5, YOR385W, TPK2, CQD1, YPL088W, YDC1, YPL077C, ISM1, HST2, CIP1, MCM4, GLN1, PHO11, YBL111C, GPI18, YBR012C, YRO2

Microarray analysis - WT vs TF Deletion (indirect evidence; Reimand 2010, PMID 20385592). Strain BY4741; S288C; R1158. Condition: Standard YPD conditions Dataset ewxtracted from The Longhorn Array Database (LAD). Transcription factor gene deletion. Genes positively regulated (60):
CKS1, YBR220C, SPO23, YPT10, TSC10, YCR099C, HXT15, RRI1, GCV1, NSI1, YDR034C-A, AIM7, KIN1, HPT1, YEL010W, SAP1, VHR2, PTP3, YFR006W, QCR6, USE1, TIM21, LST7, YGR079W, CLB1,
YGR228W, ARG4, RHO3, YIL012W, DOT5, BUD19, NNF1, MIA40, MCD4, CWP1, CDC16, PTR2, HIF1, IZH3, MLO50, TOS4, YLR269C, SST2, DAT1, YOX1, CLN1, YNL303W, TOS6, PUB1, AGA1,
AKR2, WHI2, VTS1, CBP3, CUP9, SVS1, SWI1, TIP41, KRE6, LSM2

RNA-seq analysis - TF Over-expression vs WT (indirect evidence; Loll-Krippleber 2017, PMID 28916784). Strain BY4741. Condition: Alkali / abortive alkali phase (day 13): Giant colonies grown on GM solid agar (1% yeast extract, 3% glycerol, 2% agar, 30 mM CaCl2) at room temperature; colonies harvested at day 13, corresponding to the fully developed alkali phase in WT and the abortive alkali phase in the sok2 deletion mutant. Genes positively regulated (304):
SEO1, FES1, CYC8, RPL21A, NGR1, AAG1, TSC10, PHO89, KAR4, POF1, HIS4, FUS1, HBN1, PER1, CPR4, FIG2, SOR2, LRG1, PRR2, RTN2, MRPL11, DLD1, MRK1, RTK1, YDL023C,
GPD1, GCV1, GIS1, YDR133C, MKC7, HSP42, ADR1, ATO3, ADE8, PPZ2, PHO8, EMI2, EUG1, STL1, FDC1, DSF1, SOM1, ANP1, TIM9, GTT3, VAB2, TIR1, HEM14, SBH2, CEM1,
GPP2, RGI1, PTP3, SBH1, MET6, AVT6, DSE1, YER188W, SNZ3, AAD16, RGD2, STE2, HSP12, GSY1, IGD1, DUG1, HXK1, IRC7, ADH4, HXK2, ADE57, SAP4, POX1, DSD1, FLC3,
PCL10, RSM23, MET13, MLC1, PYC1, PRM8, RIM8, AGA2, LEU1, MSB2, GSC2, KSS1, GID10, YGR067C, CTT1, ASK10, YGR117C, MPC3, SOL4, GUT1, AIM17, DUR3, YSC84, YSC83, FSH1,
CUP1-1, CUP1-2, PCL5, STE12, RTC3, HXT1, PAL2, GRE3, IGO2, DSE2, MRPL6, YAP1801, MPC2, ROF1, GND1, PTH1, BAT1, YHR217C, IMA3, SUC2, POT1, GUT2, RRD1, FKH1, QDR1,
PRM5, DPH1, SGA1, AVT7, BAR1, EST3, NRE1, YJL213W, ELO1, TPK1, YJL163C, ROQ1, PRM10, YJL107C, APL1, SSC1, MNN14, HXT16, SOR1, HYM1, FAT3, ZRT3, HAP4, YPF1, CWP1,
YKL091C, RAM2, DID4, YKR012C, PRY2, PTR2, UBP11, COX19, NFG1, SHM2, YLR179C, SAM1, HMX1, BOP2, CTS1, DIC1, YLR349W, ORM2, ADE13, BER1, SST2, RSC9, NAB6, TSL1, NTE1,
PRM6, YOX1, ERG5, ARG7, IRC21, SPG4, ADE17, GAT2, ALD3, GCV2, YMR206W, ORA1, FUS2, ZRC1, COX7, URA10, TDA1, ADE4, SNO4, YNL338W, SNZ2, ATP11, BXI1, TOS6, PRM1,
GOR1, ALP1, LAP3, NPR1, MDG1, FMP41, MEP2, FPR1, YAF9, RAS2, AQR1, COG5, NCE103, LST8, YNR014W, SOL1, ZRG17, MRX15, AGA1, BIO3, MAN2, RIB4, CDC33, MDY2, ZEO1,
DSC2, INP54, GAS5, MDM12, HSP10, STI1, CIN5, TMC1, ASE1, VAM3, IRC14, IDH2, PET123, PNS1, DDP1, MED4, MSB1, PEX27, MCT1, SRL1, YOR248W, HRK1, MBF1, FAA1, PDR10,
MRS2, YOR389W, HSP32, YPL278C, YPL277C, DIP5, ATG41, OXR1, SVS1, COX11, YPL113C, SSE1, VPS28, LSP1, YOP1, CSR2, ROX1, LOA1, SEC23, SMX3, BDH1, ACS1, GCV3, ERV46, GIP4,
BUD14, ADE1, YAR066W, YBL109W, HOI1, FUI1, MRPL16, FUS3, SCT1, CSG2, FIG1, TSC3, ECM2, NRG2, TEC1, SIP4, LLP1, YLL066W-B, YLR285C-A, YLR466C-B, YAR035C-A, YLR159C-A, YER067C-A, YFR052C-A, YHR052W-A,
YHR054W-A, YHR182C-A, YIL082W, YLR286W-A

RNA-seq analysis - TF Over-expression vs WT (indirect evidence; Loll-Krippleber 2017, PMID 28916784). Strain BY4741. Condition: Grown to mid-log phase in SC–Ura with 2% raffinose, induced with 2% galactose, treated with 200 mM hydroxyurea (HU), and sampled after 4 h. pBY011-YOX1 vector vs. pBY011 control vector Transcription factor gene overexpresion. Genes positively regulated (304):
SEO1, FES1, CYC8, RPL21A, NGR1, AAG1, TSC10, PHO89, KAR4, POF1, HIS4, FUS1, HBN1, PER1, CPR4, FIG2, SOR2, LRG1, PRR2, RTN2, MRPL11, DLD1, MRK1, RTK1, YDL023C,
GPD1, GCV1, GIS1, YDR133C, MKC7, HSP42, ADR1, ATO3, ADE8, PPZ2, PHO8, EMI2, EUG1, STL1, FDC1, DSF1, SOM1, ANP1, TIM9, GTT3, VAB2, TIR1, HEM14, SBH2, CEM1,
GPP2, RGI1, PTP3, SBH1, MET6, AVT6, DSE1, YER188W, SNZ3, AAD16, RGD2, STE2, HSP12, GSY1, IGD1, DUG1, HXK1, IRC7, ADH4, HXK2, ADE57, SAP4, POX1, DSD1, FLC3,
PCL10, RSM23, MET13, MLC1, PYC1, PRM8, RIM8, AGA2, LEU1, MSB2, GSC2, KSS1, GID10, YGR067C, CTT1, ASK10, YGR117C, MPC3, SOL4, GUT1, AIM17, DUR3, YSC84, YSC83, FSH1,
CUP1-1, CUP1-2, PCL5, STE12, RTC3, HXT1, PAL2, GRE3, IGO2, DSE2, MRPL6, YAP1801, MPC2, ROF1, GND1, PTH1, BAT1, YHR217C, IMA3, SUC2, POT1, GUT2, RRD1, FKH1, QDR1,
PRM5, DPH1, SGA1, AVT7, BAR1, EST3, NRE1, YJL213W, ELO1, TPK1, YJL163C, ROQ1, PRM10, YJL107C, APL1, SSC1, MNN14, HXT16, SOR1, HYM1, FAT3, ZRT3, HAP4, YPF1, CWP1,
YKL091C, RAM2, DID4, YKR012C, PRY2, PTR2, UBP11, COX19, NFG1, SHM2, YLR179C, SAM1, HMX1, BOP2, CTS1, DIC1, YLR349W, ORM2, ADE13, BER1, SST2, RSC9, NAB6, TSL1, NTE1,
PRM6, YOX1, ERG5, ARG7, IRC21, SPG4, ADE17, GAT2, ALD3, GCV2, YMR206W, ORA1, FUS2, ZRC1, COX7, URA10, TDA1, ADE4, SNO4, YNL338W, SNZ2, ATP11, BXI1, TOS6, PRM1,
GOR1, ALP1, LAP3, NPR1, MDG1, FMP41, MEP2, FPR1, YAF9, RAS2, AQR1, COG5, NCE103, LST8, YNR014W, SOL1, ZRG17, MRX15, AGA1, BIO3, MAN2, RIB4, CDC33, MDY2, ZEO1,
DSC2, INP54, GAS5, MDM12, HSP10, STI1, CIN5, TMC1, ASE1, VAM3, IRC14, IDH2, PET123, PNS1, DDP1, MED4, MSB1, PEX27, MCT1, SRL1, YOR248W, HRK1, MBF1, FAA1, PDR10,
MRS2, YOR389W, HSP32, YPL278C, YPL277C, DIP5, ATG41, OXR1, SVS1, COX11, YPL113C, SSE1, VPS28, LSP1, YOP1, CSR2, ROX1, LOA1, SEC23, SMX3, BDH1, ACS1, GCV3, ERV46, GIP4,
BUD14, ADE1, YAR066W, YBL109W, HOI1, FUI1, MRPL16, FUS3, SCT1, CSG2, FIG1, TSC3, ECM2, NRG2, TEC1, SIP4, LLP1, YLL066W-B, YLR285C-A, YLR466C-B, YAR035C-A, YLR159C-A, YER067C-A, YFR052C-A, YHR052W-A,
YHR054W-A, YHR182C-A, YIL082W, YLR286W-A

RNA-seq analysis - TF Over-expression vs WT (indirect evidence; Loll-Krippleber 2017, PMID 28916784). Strain BY4741. Condition: Neutral phase (day 11): Giant colonies grown on GM solid agar (1% yeast extract, 3% glycerol, 2% agar, 30 mM CaCl2) at room temperature; colonies harvested at day 11, corresponding to the neutral phase. Genes negatively regulated (412):
YBR089W, PHO3, PHO5, AIM3, ICS2, CDC28, EHT1, FZO1, PGI1, BEM1, MCM7, PYC2, ALG7, ARO4, YBR287W, MIC10, KTA1, PDI1, GLK1, ATG22, GRX1, MXR2, HIS4, KCC4, YCP4,
CIT2, PMP1, SYP1, RPS14A, PHO87, HCM1, ABP1, KIN82, PHO13, GYP7, HO, GDH2, GLT1, CDC9, CMR1, YDL144C, RGT2, STF1, PCL2, DUN1, MCD1, RMD1, PST2, MRH1, ARO3,
ENA5, ENA2, ENA1, TPI1, PST1, SED1, AFR1, SSS1, MSH6, ARO1, SWI5, KGD2, RVB1, HST4, HTA1, SIR4, YDR248C, CCC2, GIC2, YPR1, RGA2, ARO10, HPT1, YHP1, PPN1,
MFA1, PLM2, SAM2, GIN4, YEL073C, DLD3, HPA3, SIT1, GDA1, UTR2, MCM3, VMA3, MNN1, PMI40, ISC1, PRO3, YAT2, SAH1, FCY2, ICL1, VTC1, ALD5, RAD51, SWI4, SCC4,
SPI1, YER158C, RPH1, YFL065C, ALR2, SWP82, SEC53, LPD1, BNA6, ARO8, MCM6, EMP24, MPT5, RAD54, GPG1, CDC20, HNM1, OCH1, PNC1, ALK1, PMA1, STF2, YGR017W, YGR018C, VHT1,
ROM1, PIL1, DBF2, CLB1, CLB6, SKN1, ECL1, RNR4, CRH1, HIP1, TDH3, PDX1, ADE3, TDA10, BNS1, YHB1, PFK1, RIE1, ENO1, SCW4, MAL12, YRF1-3, YHL049C, ARN1, MUP3,
WSC4, RIM101, YHL026C, RIM4, GPA1, STP2, ARG4, YHR020W, MYO1, VMA10, PPE1, CIA2, ARO9, CHS7, SKG6, SPO12, RTT107, YHR218W, CSS1, AIM20, SLN1, COX5B, PFK26, RNR3, FIS1,
ARC15, YIL055C, ATG45, VID28, IRC24, HYR1, REE1, RFA3, CPS1, HAL5, FMP33, HSP150, CIS3, FAR1, SSY5, INO1, NCA3, ASF1, GSH1, MHO1, ILV3, RBH2, CYC1, OPI3, BUD4,
IME1, SFC1, DMO1, BAT2, JEN1, ASH1, SPE1, PIR3, ELF1, MYO3, RAD27, GFA1, APE1, CWP2, VMA5, MSN4, FBA1, GAP1, UTH1, RPS21A, CCP1, MTD1, SRL3, MMP1, HSP104,
YLR001C, NSE1, ADE16, SMF3, MNL2, RAX2, GAA1, CCW12, YPS1, YPS3, ACE2, PUT1, MMR1, NCW2, TUB4, THI7, FAR10, NDL1, GSY2, YCS4, PIG1, MCM5, YLR297W, EXG1, ACO1,
ATG39, FKS1, BUD8, TAL1, ATG23, IMD3, YLR464W, YML131W, ERG13, YML119W, COQ5, UFO1, TEM1, YMD8, TSA1, CDC5, PLB1, EIS1, HOF1, ARG80, AAC1, YMR103C, YPK2, NCW1, EPO1,
